Heterotrimeric GPCR signaling pathway (through G alpha q, PLC beta and ERK cascade) ( GPCR signaling (G alpha q) ) (part 11 of 14)
Source: INOH, through Pathway Commons. Organism: Homo sapiens.
These relations were computed from reaction records, so a cited paper may support only one of the underlying steps. Where INOH names a whole class, such as kinases, every member is listed, tested or not.

Relations between its molecules:
- Found in complexes with one another: BMP15, GRM1 [PMID 14734786].
- Found in complexes with one another: BMP2, GRM1 [PMID 14734786].
- Found in complexes with one another: BMP3, GRM1 [PMID 14734786].
- Found in complexes with one another: BMP4, GRM1 [PMID 14734786].
- Found in complexes with one another: BMP5, GRM1 [PMID 14734786].
- Found in complexes with one another: BMP6, GRM1 [PMID 14734786].
- Found in complexes with one another: BMP7, GRM1 [PMID 14734786].
- Found in complexes with one another: BMP8B, GRM1 [PMID 14734786].
- Found in complexes with one another: BTC, GRM1 [PMID 14734786].
- Found in complexes with one another: CALCA, GRM1 [PMID 14734786].
- Found in complexes with one another: CALCB, GRM1 [PMID 14734786].
- Found in complexes with one another: CCK, GRM1 [PMID 14734786].
- Found in complexes with one another: CD40LG, GRM1 [PMID 14734786].
- Found in complexes with one another: CD80, GRM1 [PMID 14734786].
- Found in complexes with one another: CD86, GRM1 [PMID 14734786].
- Found in complexes with one another: CGA, GRM1 [PMID 14734786].
- Found in complexes with one another: CRH, GRM1 [PMID 14734786].
- Found in complexes with one another: CSF2, GRM1 [PMID 14734786].
- Found in complexes with one another: CSF3, GRM1 [PMID 14734786].
- Found in complexes with one another: CXCL8, GRM1 [PMID 14734786].
- Found in complexes with one another: DBI, GRM1 [PMID 14734786].
- Found in complexes with one another: DHH, GRM1 [PMID 14734786].
- Found in complexes with one another: DLL1, GRM1 [PMID 14734786].
- Found in complexes with one another: DLL3, GRM1 [PMID 14734786].
- Found in complexes with one another: DLL4, GRM1 [PMID 14734786].
- Found in complexes with one another: EDN1, GRM1 [PMID 14734786].
- Found in complexes with one another: EDN2, GRM1 [PMID 14734786].
- Found in complexes with one another: EDN3, GRM1 [PMID 14734786].
- Found in complexes with one another: EGF, GRM1 [PMID 14734786].
- Found in complexes with one another: EPO, GRM1 [PMID 14734786].
- Found in complexes with one another: EREG, GRM1 [PMID 14734786].
- Found in complexes with one another: FASLG, GRM1 [PMID 14734786].
- Found in complexes with one another: FGF1, GRM1 [PMID 14734786].
- Found in complexes with one another: FGF10, GRM1 [PMID 14734786].
- Found in complexes with one another: FGF11, GRM1 [PMID 14734786].
- Found in complexes with one another: FGF13, GRM1 [PMID 14734786].
- Found in complexes with one another: FGF14, GRM1 [PMID 14734786].
- Found in complexes with one another: FGF16, GRM1 [PMID 14734786].
- Found in complexes with one another: FGF17, GRM1 [PMID 14734786].
- Found in complexes with one another: FGF18, GRM1 [PMID 14734786].
- Found in complexes with one another: FGF19, GRM1 [PMID 14734786].
- Found in complexes with one another: FGF2, GRM1 [PMID 14734786].
- Found in complexes with one another: FGF20, GRM1 [PMID 14734786].
- Found in complexes with one another: FGF21, GRM1 [PMID 14734786].
- Found in complexes with one another: FGF22, GRM1 [PMID 14734786].
- Found in complexes with one another: FGF23, GRM1 [PMID 14734786].
- Found in complexes with one another: FGF3, GRM1 [PMID 14734786].
- Found in complexes with one another: FGF4, GRM1 [PMID 14734786].
- Found in complexes with one another: FGF5, GRM1 [PMID 14734786].
- Found in complexes with one another: FGF6, GRM1 [PMID 14734786].
- Found in complexes with one another: FGF7, GRM1 [PMID 14734786].
- Found in complexes with one another: FGF8, GRM1 [PMID 14734786].
- Found in complexes with one another: FGF9, GRM1 [PMID 14734786].
- Found in complexes with one another: FSHB, GRM1 [PMID 14734786].
- Found in complexes with one another: GAL, GRM1 [PMID 14734786].
- Found in complexes with one another: GAST, GRM1 [PMID 14734786].
- Found in complexes with one another: GCG, GRM1 [PMID 14734786].
- Found in complexes with one another: GDF10, GRM1 [PMID 14734786].
- Found in complexes with one another: GDF11, GRM1 [PMID 14734786].
- Found in complexes with one another: GDF2, GRM1 [PMID 14734786].
- Found in complexes with one another: GDF3, GRM1 [PMID 14734786].
- Found in complexes with one another: GDF5, GRM1 [PMID 14734786].
- Found in complexes with one another: GDF6, GRM1 [PMID 14734786].
- Found in complexes with one another: GDF7, GRM1 [PMID 14734786].
- Found in complexes with one another: GDF9, GRM1 [PMID 14734786].
- Found in complexes with one another: GDNF, GRM1 [PMID 14734786].
- Found in complexes with one another: GH1, GRM1 [PMID 14734786].
- Found in complexes with one another: GHRH, GRM1 [PMID 14734786].
- Found in complexes with one another: GIP, GRM1 [PMID 14734786].
- Found in complexes with one another: GNRH1, GRM1 [PMID 14734786].
- Found in complexes with one another: GRM1, GRP [PMID 14734786].
- Found in complexes with one another: GRM1, HBEGF [PMID 14734786].
- Found in complexes with one another: GRM1, HGF [PMID 14734786].
- Found in complexes with one another: GRM1, IFNA1 [PMID 14734786].
- Found in complexes with one another: GRM1, IFNA10 [PMID 14734786].
- Found in complexes with one another: GRM1, IFNA13 [PMID 14734786].
- Found in complexes with one another: GRM1, IFNA14 [PMID 14734786].
- Found in complexes with one another: GRM1, IFNA16 [PMID 14734786].
- Found in complexes with one another: GRM1, IFNA17 [PMID 14734786].
- Found in complexes with one another: GRM1, IFNA2 [PMID 14734786].
- Found in complexes with one another: GRM1, IFNA21 [PMID 14734786].
- Found in complexes with one another: GRM1, IFNA4 [PMID 14734786].
- Found in complexes with one another: GRM1, IFNA5 [PMID 14734786].
- Found in complexes with one another: GRM1, IFNA6 [PMID 14734786].
- Found in complexes with one another: GRM1, IFNA7 [PMID 14734786].
- Found in complexes with one another: GRM1, IFNA8 [PMID 14734786].
- Found in complexes with one another: GRM1, IFNB1 [PMID 14734786].
- Found in complexes with one another: GRM1, IFNG [PMID 14734786].
- Found in complexes with one another: GRM1, IFNW1 [PMID 14734786].
- Found in complexes with one another: GRM1, IGF1 [PMID 14734786].
- Found in complexes with one another: GRM1, IGF2 [PMID 14734786].
- Found in complexes with one another: GRM1, IHH [PMID 14734786].
- Found in complexes with one another: GRM1, IL10 [PMID 14734786].
- Found in complexes with one another: GRM1, IL11 [PMID 14734786].
- Found in complexes with one another: GRM1, IL12A [PMID 14734786].
- Found in complexes with one another: GRM1, IL12B [PMID 14734786].
- Found in complexes with one another: GRM1, IL13 [PMID 14734786].
- Found in complexes with one another: GRM1, IL15 [PMID 14734786].
- Found in complexes with one another: GRM1, IL16 [PMID 14734786].
- Found in complexes with one another: GRM1, IL17A [PMID 14734786].
- Found in complexes with one another: GRM1, IL18 [PMID 14734786].
- Found in complexes with one another: GRM1, IL1A [PMID 14734786].
- Found in complexes with one another: GRM1, IL1B [PMID 14734786].
- Found in complexes with one another: GRM1, IL3 [PMID 14734786].
- Found in complexes with one another: GRM1, IL4 [PMID 14734786].
- Found in complexes with one another: GRM1, IL5 [PMID 14734786].
- Found in complexes with one another: GRM1, IL6 [PMID 14734786].
- Found in complexes with one another: GRM1, IL7 [PMID 14734786].
- Found in complexes with one another: GRM1, IL9 [PMID 14734786].
- Found in complexes with one another: GRM1, INHA [PMID 14734786].
- Found in complexes with one another: GRM1, INHBA [PMID 14734786].
- Found in complexes with one another: GRM1, INHBB [PMID 14734786].
- Found in complexes with one another: GRM1, INHBC [PMID 14734786].
- Found in complexes with one another: GRM1, INHBE [PMID 14734786].
- Found in complexes with one another: GRM1, INS [PMID 14734786].
- Found in complexes with one another: GRM1, JAG1 [PMID 14734786].
- Found in complexes with one another: GRM1, JAG2 [PMID 14734786].
- Found in complexes with one another: GRM1, KITLG [PMID 14734786].
- Found in complexes with one another: GRM1, KNG1 [PMID 14734786].
- Found in complexes with one another: GRM1, LEP [PMID 14734786].
- Found in complexes with one another: GRM1, LHB [PMID 14734786].
- Found in complexes with one another: GRM1, LIF [PMID 14734786].
- Found in complexes with one another: GRM1, LTA [PMID 14734786].
- Found in complexes with one another: GRM1, MLN [PMID 14734786].
- Found in complexes with one another: GRM1, MSTN [PMID 14734786].
- Found in complexes with one another: GRM1, NDP [PMID 14734786].
- Found in complexes with one another: GRM1, NGF [PMID 14734786].
- Found in complexes with one another: GRM1, NODAL [PMID 14734786].
- Found in complexes with one another: GRM1, NPPA [PMID 14734786].
- Found in complexes with one another: GRM1, NPY [PMID 14734786].
- Found in complexes with one another: GRM1, NRG1 [PMID 14734786].
- Found in complexes with one another: GRM1, NRG2 [PMID 14734786].
- Found in complexes with one another: GRM1, NRG3 [PMID 14734786].
- Found in complexes with one another: GRM1, NRG4 [PMID 14734786].
- Found in complexes with one another: GRM1, NTF3 [PMID 14734786].
- Found in complexes with one another: GRM1, NTF4 [PMID 14734786].
- Found in complexes with one another: GRM1, OXT [PMID 14734786].
- Found in complexes with one another: GRM1, PDGFA [PMID 14734786].
- Found in complexes with one another: GRM1, PDGFB [PMID 14734786].
- Found in complexes with one another: GRM1, POMC [PMID 14734786].
- Found in complexes with one another: GRM1, PPY [PMID 14734786].
- Found in complexes with one another: GRM1, PRL [PMID 14734786].
- Found in complexes with one another: GRM1, PRLH [PMID 14734786].
- Found in complexes with one another: GRM1, PYY [PMID 14734786].
- Found in complexes with one another: GRM1, SCT [PMID 14734786].
- Found in complexes with one another: GRM1, SHH [PMID 14734786].
- Found in complexes with one another: GRM1, SST [PMID 14734786].
- Found in complexes with one another: GRM1, TAC1 [PMID 14734786].
- Found in complexes with one another: GRM1, TAC3 [PMID 14734786].
- Found in complexes with one another: GRM1, TGFA [PMID 14734786].
- Found in complexes with one another: GRM1, TGFB1 [PMID 14734786].
- Found in complexes with one another: GRM1, TGFB2 [PMID 14734786].
- Found in complexes with one another: GRM1, TGFB3 [PMID 14734786].
- Found in complexes with one another: GRM1, THPO [PMID 14734786].
- Found in complexes with one another: GRM1, TNF [PMID 14734786].
- Found in complexes with one another: GRM1, TNFSF10 [PMID 14734786].
- Found in complexes with one another: GRM1, TRH [PMID 14734786].
- Found in complexes with one another: GRM1, TSHB [PMID 14734786].
- Found in complexes with one another: GRM1, TXLNA [PMID 14734786].
- Found in complexes with one another: GRM1, VEGFA [PMID 14734786].
- Found in complexes with one another: GRM1, VEGFB [PMID 14734786].
- Found in complexes with one another: GRM1, VEGFC [PMID 14734786].
- Found in complexes with one another: GRM1, VEGFD [PMID 14734786].
- Found in complexes with one another: GRM1, VIP [PMID 14734786].
- Found in complexes with one another: GRM1, WNT1 [PMID 14734786].
- Found in complexes with one another: GRM1, WNT10A [PMID 14734786].
- Found in complexes with one another: GRM1, WNT10B [PMID 14734786].
- Found in complexes with one another: GRM1, WNT11 [PMID 14734786].
- Found in complexes with one another: GRM1, WNT16 [PMID 14734786].
- Found in complexes with one another: GRM1, WNT2 [PMID 14734786].
- Found in complexes with one another: GRM1, WNT2B [PMID 14734786].
- Found in complexes with one another: GRM1, WNT3 [PMID 14734786].
- Found in complexes with one another: GRM1, WNT3A [PMID 14734786].
- Found in complexes with one another: GRM1, WNT4 [PMID 14734786].
- Found in complexes with one another: GRM1, WNT5A [PMID 14734786].
- Found in complexes with one another: GRM1, WNT5B [PMID 14734786].
- Found in complexes with one another: GRM1, WNT6 [PMID 14734786].
- Found in complexes with one another: GRM1, WNT7A [PMID 14734786].
- Found in complexes with one another: GRM1, WNT7B [PMID 14734786].
- Found in complexes with one another: GRM1, WNT8A [PMID 14734786].
- Found in complexes with one another: GRM1, WNT8B [PMID 14734786].
- Found in complexes with one another: GRM1, WNT9A [PMID 14734786].
- Found in complexes with one another: GRM1, WNT9B [PMID 14734786].
- Found in complexes with one another: GNAQ, GNB3, GNGT2, GRM2 [PMID 14734786].
- Found in complexes with one another: GNB5, GRM2 [PMID 14734786].
- Found in complexes with one another: AGT, GRM2 [PMID 14734786].
- Found in complexes with one another: AREG, GRM2 [PMID 14734786].
- Found in complexes with one another: AVP, GRM2 [PMID 14734786].
- Found in complexes with one another: BDNF, GRM2 [PMID 14734786].
- Found in complexes with one another: BMP10, GRM2 [PMID 14734786].
- Found in complexes with one another: BMP15, GRM2 [PMID 14734786].
- Found in complexes with one another: BMP2, GRM2 [PMID 14734786].
- Found in complexes with one another: BMP3, GRM2 [PMID 14734786].
- Found in complexes with one another: BMP4, GRM2 [PMID 14734786].
- Found in complexes with one another: BMP5, GRM2 [PMID 14734786].
- Found in complexes with one another: BMP6, GRM2 [PMID 14734786].
- Found in complexes with one another: BMP7, GRM2 [PMID 14734786].
- Found in complexes with one another: BMP8B, GRM2 [PMID 14734786].
- Found in complexes with one another: BTC, GRM2 [PMID 14734786].
- Found in complexes with one another: CALCA, GRM2 [PMID 14734786].
- Found in complexes with one another: CALCB, GRM2 [PMID 14734786].
- Found in complexes with one another: CCK, GRM2 [PMID 14734786].
- Found in complexes with one another: CD40LG, GRM2 [PMID 14734786].
- Found in complexes with one another: CD80, GRM2 [PMID 14734786].
- Found in complexes with one another: CD86, GRM2 [PMID 14734786].
- Found in complexes with one another: CGA, GRM2 [PMID 14734786].
- Found in complexes with one another: CRH, GRM2 [PMID 14734786].
- Found in complexes with one another: CSF2, GRM2 [PMID 14734786].
- Found in complexes with one another: CSF3, GRM2 [PMID 14734786].
- Found in complexes with one another: CXCL8, GRM2 [PMID 14734786].
- Found in complexes with one another: DBI, GRM2 [PMID 14734786].
- Found in complexes with one another: DHH, GRM2 [PMID 14734786].
- Found in complexes with one another: DLL1, GRM2 [PMID 14734786].
- Found in complexes with one another: DLL3, GRM2 [PMID 14734786].
- Found in complexes with one another: DLL4, GRM2 [PMID 14734786].
- Found in complexes with one another: EDN1, GRM2 [PMID 14734786].
- Found in complexes with one another: EDN2, GRM2 [PMID 14734786].
- Found in complexes with one another: EDN3, GRM2 [PMID 14734786].
- Found in complexes with one another: EGF, GRM2 [PMID 14734786].
- Found in complexes with one another: EPO, GRM2 [PMID 14734786].
- Found in complexes with one another: EREG, GRM2 [PMID 14734786].
- Found in complexes with one another: FASLG, GRM2 [PMID 14734786].
- Found in complexes with one another: FGF1, GRM2 [PMID 14734786].
- Found in complexes with one another: FGF10, GRM2 [PMID 14734786].
- Found in complexes with one another: FGF11, GRM2 [PMID 14734786].
- Found in complexes with one another: FGF13, GRM2 [PMID 14734786].
- Found in complexes with one another: FGF14, GRM2 [PMID 14734786].
- Found in complexes with one another: FGF16, GRM2 [PMID 14734786].
- Found in complexes with one another: FGF17, GRM2 [PMID 14734786].
- Found in complexes with one another: FGF18, GRM2 [PMID 14734786].
- Found in complexes with one another: FGF19, GRM2 [PMID 14734786].
- Found in complexes with one another: FGF2, GRM2 [PMID 14734786].
- Found in complexes with one another: FGF20, GRM2 [PMID 14734786].
- Found in complexes with one another: FGF21, GRM2 [PMID 14734786].
- Found in complexes with one another: FGF22, GRM2 [PMID 14734786].
- Found in complexes with one another: FGF23, GRM2 [PMID 14734786].
- Found in complexes with one another: FGF3, GRM2 [PMID 14734786].
- Found in complexes with one another: FGF4, GRM2 [PMID 14734786].
- Found in complexes with one another: FGF5, GRM2 [PMID 14734786].
- Found in complexes with one another: FGF6, GRM2 [PMID 14734786].
- Found in complexes with one another: FGF7, GRM2 [PMID 14734786].
- Found in complexes with one another: FGF8, GRM2 [PMID 14734786].
- Found in complexes with one another: FGF9, GRM2 [PMID 14734786].
- Found in complexes with one another: FSHB, GRM2 [PMID 14734786].
- Found in complexes with one another: GAL, GRM2 [PMID 14734786].
- Found in complexes with one another: GAST, GRM2 [PMID 14734786].
- Found in complexes with one another: GCG, GRM2 [PMID 14734786].
- Found in complexes with one another: GDF10, GRM2 [PMID 14734786].
- Found in complexes with one another: GDF11, GRM2 [PMID 14734786].
- Found in complexes with one another: GDF2, GRM2 [PMID 14734786].
- Found in complexes with one another: GDF3, GRM2 [PMID 14734786].
- Found in complexes with one another: GDF5, GRM2 [PMID 14734786].
- Found in complexes with one another: GDF6, GRM2 [PMID 14734786].
- Found in complexes with one another: GDF7, GRM2 [PMID 14734786].
- Found in complexes with one another: GDF9, GRM2 [PMID 14734786].
- Found in complexes with one another: GDNF, GRM2 [PMID 14734786].
- Found in complexes with one another: GH1, GRM2 [PMID 14734786].
- Found in complexes with one another: GHRH, GRM2 [PMID 14734786].
- Found in complexes with one another: GIP, GRM2 [PMID 14734786].
- Found in complexes with one another: GNRH1, GRM2 [PMID 14734786].
- Found in complexes with one another: GRM2, GRP [PMID 14734786].
- Found in complexes with one another: GRM2, HBEGF [PMID 14734786].
- Found in complexes with one another: GRM2, HGF [PMID 14734786].
- Found in complexes with one another: GRM2, IFNA1 [PMID 14734786].
- Found in complexes with one another: GRM2, IFNA10 [PMID 14734786].
- Found in complexes with one another: GRM2, IFNA13 [PMID 14734786].
- Found in complexes with one another: GRM2, IFNA14 [PMID 14734786].
- Found in complexes with one another: GRM2, IFNA16 [PMID 14734786].
- Found in complexes with one another: GRM2, IFNA17 [PMID 14734786].
- Found in complexes with one another: GRM2, IFNA2 [PMID 14734786].
- Found in complexes with one another: GRM2, IFNA21 [PMID 14734786].
- Found in complexes with one another: GRM2, IFNA4 [PMID 14734786].
- Found in complexes with one another: GRM2, IFNA5 [PMID 14734786].
- Found in complexes with one another: GRM2, IFNA6 [PMID 14734786].
- Found in complexes with one another: GRM2, IFNA7 [PMID 14734786].
- Found in complexes with one another: GRM2, IFNA8 [PMID 14734786].
- Found in complexes with one another: GRM2, IFNB1 [PMID 14734786].
- Found in complexes with one another: GRM2, IFNG [PMID 14734786].
- Found in complexes with one another: GRM2, IFNW1 [PMID 14734786].
- Found in complexes with one another: GRM2, IGF1 [PMID 14734786].
- Found in complexes with one another: GRM2, IGF2 [PMID 14734786].
- Found in complexes with one another: GRM2, IHH [PMID 14734786].
- Found in complexes with one another: GRM2, IL10 [PMID 14734786].
- Found in complexes with one another: GRM2, IL11 [PMID 14734786].
- Found in complexes with one another: GRM2, IL12A [PMID 14734786].
- Found in complexes with one another: GRM2, IL12B [PMID 14734786].
- Found in complexes with one another: GRM2, IL13 [PMID 14734786].
- Found in complexes with one another: GRM2, IL15 [PMID 14734786].
- Found in complexes with one another: GRM2, IL16 [PMID 14734786].
- Found in complexes with one another: GRM2, IL17A [PMID 14734786].
- Found in complexes with one another: GRM2, IL18 [PMID 14734786].
- Found in complexes with one another: GRM2, IL1A [PMID 14734786].
- Found in complexes with one another: GRM2, IL1B [PMID 14734786].
- Found in complexes with one another: GRM2, IL3 [PMID 14734786].
- Found in complexes with one another: GRM2, IL4 [PMID 14734786].
- Found in complexes with one another: GRM2, IL5 [PMID 14734786].
- Found in complexes with one another: GRM2, IL6 [PMID 14734786].
- Found in complexes with one another: GRM2, IL7 [PMID 14734786].
- Found in complexes with one another: GRM2, IL9 [PMID 14734786].
- Found in complexes with one another: GRM2, INHA [PMID 14734786].
- Found in complexes with one another: GRM2, INHBA [PMID 14734786].
- Found in complexes with one another: GRM2, INHBB [PMID 14734786].
- Found in complexes with one another: GRM2, INHBC [PMID 14734786].
- Found in complexes with one another: GRM2, INHBE [PMID 14734786].
- Found in complexes with one another: GRM2, INS [PMID 14734786].
- Found in complexes with one another: GRM2, JAG1 [PMID 14734786].
- Found in complexes with one another: GRM2, JAG2 [PMID 14734786].
- Found in complexes with one another: GRM2, KITLG [PMID 14734786].
- Found in complexes with one another: GRM2, KNG1 [PMID 14734786].
- Found in complexes with one another: GRM2, LEP [PMID 14734786].
- Found in complexes with one another: GRM2, LHB [PMID 14734786].
- Found in complexes with one another: GRM2, LIF [PMID 14734786].
- Found in complexes with one another: GRM2, LTA [PMID 14734786].
- Found in complexes with one another: GRM2, MLN [PMID 14734786].
- Found in complexes with one another: GRM2, MSTN [PMID 14734786].
- Found in complexes with one another: GRM2, NDP [PMID 14734786].
- Found in complexes with one another: GRM2, NGF [PMID 14734786].
- Found in complexes with one another: GRM2, NODAL [PMID 14734786].
- Found in complexes with one another: GRM2, NPPA [PMID 14734786].
- Found in complexes with one another: GRM2, NPY [PMID 14734786].
- Found in complexes with one another: GRM2, NRG1 [PMID 14734786].
- Found in complexes with one another: GRM2, NRG2 [PMID 14734786].
- Found in complexes with one another: GRM2, NRG3 [PMID 14734786].
- Found in complexes with one another: GRM2, NRG4 [PMID 14734786].
- Found in complexes with one another: GRM2, NTF3 [PMID 14734786].
- Found in complexes with one another: GRM2, NTF4 [PMID 14734786].
- Found in complexes with one another: GRM2, OXT [PMID 14734786].
- Found in complexes with one another: GRM2, PDGFA [PMID 14734786].
- Found in complexes with one another: GRM2, PDGFB [PMID 14734786].
- Found in complexes with one another: GRM2, POMC [PMID 14734786].
- Found in complexes with one another: GRM2, PPY [PMID 14734786].
- Found in complexes with one another: GRM2, PRL [PMID 14734786].
- Found in complexes with one another: GRM2, PRLH [PMID 14734786].
- Found in complexes with one another: GRM2, PYY [PMID 14734786].
- Found in complexes with one another: GRM2, SCT [PMID 14734786].
- Found in complexes with one another: GRM2, SHH [PMID 14734786].
- Found in complexes with one another: GRM2, SST [PMID 14734786].
- Found in complexes with one another: GRM2, TAC1 [PMID 14734786].
- Found in complexes with one another: GRM2, TAC3 [PMID 14734786].
- Found in complexes with one another: GRM2, TGFA [PMID 14734786].
- Found in complexes with one another: GRM2, TGFB1 [PMID 14734786].
- Found in complexes with one another: GRM2, TGFB2 [PMID 14734786].
- Found in complexes with one another: GRM2, TGFB3 [PMID 14734786].
- Found in complexes with one another: GRM2, THPO [PMID 14734786].
- Found in complexes with one another: GRM2, TNF [PMID 14734786].
- Found in complexes with one another: GRM2, TNFSF10 [PMID 14734786].
- Found in complexes with one another: GRM2, TRH [PMID 14734786].
- Found in complexes with one another: GRM2, TSHB [PMID 14734786].
- Found in complexes with one another: GRM2, TXLNA [PMID 14734786].
- Found in complexes with one another: GRM2, VEGFA [PMID 14734786].
- Found in complexes with one another: GRM2, VEGFB [PMID 14734786].
- Found in complexes with one another: GRM2, VEGFC [PMID 14734786].
- Found in complexes with one another: GRM2, VEGFD [PMID 14734786].
- Found in complexes with one another: GRM2, VIP [PMID 14734786].
- Found in complexes with one another: GRM2, WNT1 [PMID 14734786].
- Found in complexes with one another: GRM2, WNT10A [PMID 14734786].
- Found in complexes with one another: GRM2, WNT10B [PMID 14734786].
- Found in complexes with one another: GRM2, WNT11 [PMID 14734786].
- Found in complexes with one another: GRM2, WNT16 [PMID 14734786].
- Found in complexes with one another: GRM2, WNT2 [PMID 14734786].
- Found in complexes with one another: GRM2, WNT2B [PMID 14734786].
- Found in complexes with one another: GRM2, WNT3 [PMID 14734786].
- Found in complexes with one another: GRM2, WNT3A [PMID 14734786].
- Found in complexes with one another: GRM2, WNT4 [PMID 14734786].
- Found in complexes with one another: GRM2, WNT5A [PMID 14734786].
- Found in complexes with one another: GRM2, WNT5B [PMID 14734786].
- Found in complexes with one another: GRM2, WNT6 [PMID 14734786].
- Found in complexes with one another: GRM2, WNT7A [PMID 14734786].
- Found in complexes with one another: GRM2, WNT7B [PMID 14734786].
- Found in complexes with one another: GRM2, WNT8A [PMID 14734786].
- Found in complexes with one another: GRM2, WNT8B [PMID 14734786].
- Found in complexes with one another: GRM2, WNT9A [PMID 14734786].
- Found in complexes with one another: GRM2, WNT9B [PMID 14734786].
- Found in complexes with one another: GNAQ, GNB3, GNGT2, GRM3 [PMID 14734786].
- Found in complexes with one another: GNB5, GRM3 [PMID 14734786].
- Found in complexes with one another: AGT, GRM3 [PMID 14734786].
- Found in complexes with one another: AREG, GRM3 [PMID 14734786].
- Found in complexes with one another: AVP, GRM3 [PMID 14734786].
- Found in complexes with one another: BDNF, GRM3 [PMID 14734786].
- Found in complexes with one another: BMP10, GRM3 [PMID 14734786].
- Found in complexes with one another: BMP15, GRM3 [PMID 14734786].
- Found in complexes with one another: BMP2, GRM3 [PMID 14734786].
- Found in complexes with one another: BMP3, GRM3 [PMID 14734786].
- Found in complexes with one another: BMP4, GRM3 [PMID 14734786].
- Found in complexes with one another: BMP5, GRM3 [PMID 14734786].
- Found in complexes with one another: BMP6, GRM3 [PMID 14734786].
- Found in complexes with one another: BMP7, GRM3 [PMID 14734786].
- Found in complexes with one another: BMP8B, GRM3 [PMID 14734786].
- Found in complexes with one another: BTC, GRM3 [PMID 14734786].
- Found in complexes with one another: CALCA, GRM3 [PMID 14734786].
- Found in complexes with one another: CALCB, GRM3 [PMID 14734786].
- Found in complexes with one another: CCK, GRM3 [PMID 14734786].
- Found in complexes with one another: CD40LG, GRM3 [PMID 14734786].
- Found in complexes with one another: CD80, GRM3 [PMID 14734786].
- Found in complexes with one another: CD86, GRM3 [PMID 14734786].
- Found in complexes with one another: CGA, GRM3 [PMID 14734786].
- Found in complexes with one another: CRH, GRM3 [PMID 14734786].
- Found in complexes with one another: CSF2, GRM3 [PMID 14734786].
- Found in complexes with one another: CSF3, GRM3 [PMID 14734786].
- Found in complexes with one another: CXCL8, GRM3 [PMID 14734786].
- Found in complexes with one another: DBI, GRM3 [PMID 14734786].
- Found in complexes with one another: DHH, GRM3 [PMID 14734786].
- Found in complexes with one another: DLL1, GRM3 [PMID 14734786].
- Found in complexes with one another: DLL3, GRM3 [PMID 14734786].
- Found in complexes with one another: DLL4, GRM3 [PMID 14734786].
- Found in complexes with one another: EDN1, GRM3 [PMID 14734786].
- Found in complexes with one another: EDN2, GRM3 [PMID 14734786].
- Found in complexes with one another: EDN3, GRM3 [PMID 14734786].
- Found in complexes with one another: EGF, GRM3 [PMID 14734786].
- Found in complexes with one another: EPO, GRM3 [PMID 14734786].
- Found in complexes with one another: EREG, GRM3 [PMID 14734786].
- Found in complexes with one another: FASLG, GRM3 [PMID 14734786].
- Found in complexes with one another: FGF1, GRM3 [PMID 14734786].
- Found in complexes with one another: FGF10, GRM3 [PMID 14734786].
- Found in complexes with one another: FGF11, GRM3 [PMID 14734786].
- Found in complexes with one another: FGF13, GRM3 [PMID 14734786].
- Found in complexes with one another: FGF14, GRM3 [PMID 14734786].
- Found in complexes with one another: FGF16, GRM3 [PMID 14734786].
- Found in complexes with one another: FGF17, GRM3 [PMID 14734786].
- Found in complexes with one another: FGF18, GRM3 [PMID 14734786].
- Found in complexes with one another: FGF19, GRM3 [PMID 14734786].
- Found in complexes with one another: FGF2, GRM3 [PMID 14734786].
- Found in complexes with one another: FGF20, GRM3 [PMID 14734786].
- Found in complexes with one another: FGF21, GRM3 [PMID 14734786].
- Found in complexes with one another: FGF22, GRM3 [PMID 14734786].
- Found in complexes with one another: FGF23, GRM3 [PMID 14734786].
- Found in complexes with one another: FGF3, GRM3 [PMID 14734786].